Pathway figure: Novel Synthetic Precursor of Styryl Sulfone Neuroprotective Agents Inhibits Neuroinflammatory Responses and Oxidative Stress Damage through the P38 Signaling Pathway in the Cell and Animal Model of Parkinson’s Disease
Paper: A Novel Synthetic Precursor of Styryl Sulfone Neuroprotective Agents Inhibits Neuroinflammatory Responses and Oxidative Stress Damage through the P38 Signaling Pathway in the Cell and Animal Model of Parkinson’s Disease. Ying Guo, et al. Molecules. 2021 Sep;26(17):5371. PMC8433997, F10

Caption: Schematic showing the protection mechanism of 4d in the MPTP/MPP+-induced model of PD.
